# spoVD

Organism: Bacillus subtilis 168
Source: DBTBS 4.1

Genes
Genes Synonyms Direction Genome position Function COG ID
spoVD
+ 1584214..1586154 COG0768M

Operon evidence: Genome analysis
Reference: Daniel RA & Errington J (1993)

Promoters

Binding factor Regulation Location Absolute position Binding seq.(cis-element) Experimental evidence
SigE Promoter -37:+7 1584149..1584192 ATCGTTCTACCTGTCCAAATTCAGGCATAAAATGAAACAAGCCT Daniel RA, et al. (1994): RG DB OV PE
SpoIIID Negative -33:-21 1584153..1584171 TTCTACCTGTCCAAATTCA Zhang B, et al. (1997): RO FT GS
SpoIIID Negative -9:+8 1584177..1584193 AAAATGAAACAAGCCTA Zhang B, et al. (1997): RO FT GS

Terminator

Terminator sequence Absolute position Position from stop codon Free energy [kcal/mol] Downstream of
AAAGGAGGCAGCCGATTGATTCGGGCTGCCTATTCTTTTATTGCAGA
     >>>>>>>>>>     <<<<<<<<<<<
1586141..1586166
-13..12
-19.3
spoVD
